Nrp1
Organism: Rattus norvegicus
Protein name: Neuropilin-1

Receptors in cell-cell communication lists:
- Nrp1 (Neuropilin-1): listed by ConnectomeDB2025; PMID 15695515